A lipid-related gene of Homo sapiens (LIPID MAPS Proteome Database).

Function: May function as inhibitor of dietary triglyceride digestion. Lacks detectable lipase activity towards triglycerides, diglycerides, phosphatidylcholine, galactolipids or cholesterol esters (in vitro) (By similarity).
Similarity: Belongs to the AB hydrolase superfamily. Lipase family.
Similarity: Contains 1 PLAT domain. {ECO
Subcellular Location: Secreted {ECO
Tissue Specificity: Pancreas.
KEGG pathways: Fat digestion and absorption; Pancreatic secretion
Reactome pathways: Digestion of dietary lipid
GO function: calcium ion binding (ISS); triglyceride lipase activity (TAS)
GO process: lipid metabolic process (IEA)
GO component: extracellular region (TAS)
Domains: Alpha/Beta hydrolase fold; Lipase, N-terminal; Lipase/lipooxygenase, PLAT/LH2; Lipoprotein_lipase_LIPH; PLAT/LH2 domain; Pancreatic lipase; Triacylglycerol lipase family

Name of this entry: PNLIPRP1, pancreatic lipase-related protein 1 (Homo sapiens).